# STX11-VAMP8 SNARE complex
Type: complex
Organism: Homo sapiens
Identifier: SIGNOR-C273
Members: STX11, STXBP2, VAMP8

Targets:
STX11-VAMP8 SNARE complex (complex) up-regulates Membrane_fusion (phenotype) (indirect). PMID 22767500
STX11-VAMP8 SNARE complex (complex) up-regulates Platelet_degranulation (phenotype) (indirect). PMID 22767500